The function of FakB proteins in S
A fatty acid-binding protein of Streptococcus pneumoniae facilitates the acquisition of host polyunsaturated fatty acids. Jessica M. Gullett, et al. J Biol Chem. 2019 Nov 1;294(44):16416-16428. PMC6827280, F10

Model for the function of FakB proteins in S. pneumoniae. The de novo phospholipid biosynthetic pathway in S. pneumoniae delivers acyl-ACP generated by the FASII system to PlsX to provide FA∼P to the glycerol phosphate (G3P) acyltransferase (PlsY) to form lysophosphatidic acid (LPA) and initiate phospholipid synthesis. Acyl-ACP is also a substrate for PlsC that completes the formation of phosphatidic acid, the universal precursor to membrane glycerolipids (PL). At the infection site the host provides an environment containing a spectrum of saturated (SFA), monounsaturated (MUFA), and polyunsaturated (PUFA) FA. Each of these types of FA are the preferred ligand for binding to unique FakB-binding proteins that carry the FA to FakA, where they are phosphorylated. The resulting FA∼P is a substrate for PlsY or is converted to acyl-ACP by PlsX to act as substrate for PlsC. The long-chain acyl-ACP binds to the FabT transcriptional regulator, and the complex binds tightly to the promoters within the FASII gene cluster to potently suppresses the expression of the entire biosynthetic gene set and shut off acyl-ACP formation from FASII. The acyl-ACP may also enter FASII and be elongated, although this is a minor pathway due to the strong suppression of the elongation cycle enzymes by FabT–acyl-ACP complex.

Automatic matches of the figure's words to Homo sapiens gene names (unchecked): FAP, LPA
